Pathway figure: Overview of the changes in physiological traits and gene expression between very segmented transpiration (STR+) and linear transpiration (LTR) durum wheat lines
Paper: The Plant-Transpiration Response to Vapor Pressure Deficit (VPD) in Durum Wheat Is Associated With Differential Yield Performance and Specific Expression of Genes Involved in Primary Metabolism and Water Transport. Susan Medina, et al. Front Plant Sci. 2018;9:1994. PMC6341309, F4

Caption: Overview of the changes in physiological traits and gene expression between very segmented transpiration (STR+) and linear transpiration (LTR) durum wheat lines. The scheme shows the significant mean expression of better or up-regulated values of LTR lines (red underline) and STR+ lines (blue underline) as well as significant traits evaluated across all field trials and the integrated pathway of N and C metabolism. Data used corresponds to the 20 lines growth in the different yield environments (i.e., trials) where gene expression was analyzed, with three biological replicates (i.e., three plots of each trial) for each line and yield environment. For trait and transcript abbreviations see Tables , .
